BTG1 (B-cell translocation gene 1, anti-proliferative)
Signalling relations curated in SPIKE. Organism: Homo sapiens.

Upstream: MYC inhibits (-) BTG1 by transcription regulation. MYC putative target genes [Zeller 2006, PMID 17093053]
Interacts with: CNOT8 (IP) [PMID 16189514]